OptFlux repository model iCyp752: arsenic detoxification (mammals)
Organism: an organism that the file does not name
2 reactions and 2 genes.
The model file names no subsystems; reactions are grouped by the subsystem or pathway that their identifiers have in BiGG, VMH, KEGG or MetaCyc, so a group may be only a fragment of its pathway.

- Arsenite [cytosol] → Arsenite [periplasm]. arsenite transporter via uniport, encoded by PCC8801_2321 or PCC8801_2811.
- Arsenite [extracellular] ⇌ Arsenite [periplasm]. arsenite transport via diffusion (extracellular to periplasm), no gene assigned.